Organisms with evidence: Escherichia coli K-12 substr. MG1655
Source: MetaCyc

Reaction steps:
1. a menaquinone + 5 H+ + NADH => 4 H+ [out] + a menaquinol + NAD+ (EC 1.6.5.-)
   enzyme: NADH:menaquinone oxidoreductase (H+-transporting) [Escherichia coli], encoded by nuoA (b2288) + nuoH (b2282) + nuoJ (b2280) + nuoK (b2279) + nuoL (b2278) + nuoM (b2277) + nuoN (b2276) + nuoI (b2281) + nuoG (b2283) + nuoF (b2284) + nuoE (b2285) + nuoC (b2286) + nuoB (b2287); located in inner membrane (sensu Gram-negative Bacteria)
2. a menaquinol + dimethyl sulfoxide [out] => a menaquinone + H2O [out] + dimethyl sulfide [out] (EC 1.8.5.3)
   enzyme: dimethyl sulfoxide reductase [Escherichia coli], encoded by dmsA (b0894) + dmsB (b0895) + dmsC (b0896); cofactors: a [4Fe-4S] iron-sulfur cluster, bis(guanylyl molybdopterin) cofactor; located in periplasm (sensu Gram-negative Bacteria), inner membrane (sensu Gram-negative Bacteria)

Genes (16): nuoA, nuoH, nuoJ, nuoK, nuoL, nuoM, nuoN, nuoI, nuoG, nuoF, nuoE, nuoC, nuoB, dmsA, dmsB, dmsC

Pathway name: NADH to dimethyl sulfoxide electron transfer

Identifier: PWY0-1348
Pathway class: Anaerobic Respiration; Electron Transfer Chains
Expected taxonomic range: Bacteria
Key reactions: dimethyl sulfoxide reductase; NADH:menaquinone oxidoreductase (H+-transporting)
References: PMID 2832366, 8892824, 2544558, 3280546, 12600193

Summary:
General Background

Like fermentation, respiration is a process by which electrons are passed from an electron donor to a terminal electron acceptor. However, in respiration the electrons do not pass directly from the donor to the acceptor. Instead, they pass a number of membrane-bound electron carriers that function as a transport chain, passing the electrons from one to another in steps that follow the electrochemical gradients between the electron donor and the acceptor.

Each oxidized member of the electron transfer chain (which can be a flavoprotein, an electron-transfer quinone, a cytochrome, or other type of electron carrier) can be reduced by the reduced form of the preceding member, and the electrons flow through the chain all the way to the terminal acceptor, which could be oxygen in the case of aerobic respiration, or another type of molecule in anaerobic respiration.

Known terminal acceptors include organic compounds ( fumarate, dimethyl sulfoxide, or trimethylamine N-oxide), or inorganic compounds ( nitrate, nitrite, nitrous oxide, chlorate, perchlorate, oxidized manganese ions, ferric iron, gold, selenate, arsenate, sulfate and elemental sulfur).

During the process of electron transfer, a proton gradient is formed across the membrane due to three potential processes:

1. The use of some of the energy associated with the electron transfer for active pumping of protons out of the cell.

2. Exporting protons out of the cell during electron-to-hydrogen transfers.

3. Scalar reactions that consume protons inside the cell, or produce them outside the cell, without actually moving a proton from one compartment to another.

Upon passage of protons back into the cytoplasm, they drive multisubunit ATP synthase enzymes that generate ATP.

About This Pathway

In the Escherichia coli respiratory chain formed by NADH dehydrogenase I (NDH-1) and dimethyl sulfoxide (DMSO) reductase the transfer of electrons from NADH to DMSO is coupled to the generation of a proton-motive force across the cytoplasmic membrane.

Two electrons are transferred from the NADH oxidation site to the DMSO reduction site by a menaquinone pool. The number of protons pumped across the membrane by NDH-1 is currently unknown [PMID 12600193] however the H+/e- ratio for NDH-1 is at least 1.5 [PMID 8892824]. DMSO reductase does not catalyse vectorial proton translocation however the reduction of the DMSO and many other amine-N-oxides and methyl-sulfoxides, including trimethylamine N-oxide (TMAO), contributes two protons to the proton-motive force.

DMSO reductase is functionally similar to the TMAO reductases but genetically distinct [PMID 2832366]. This enzyme functions under anaerobic conditions and in the absence of nitrate (a preferred electron acceptor) [PMID 2544558]. DMSO is the preferred substrate for this enzyme [PMID 3280546].
